Reaction: Phosphate + HPr(Ser-P) <-> Diphosphate + Phosphocarrier protein HPr (SABIO-RK)

Streptococcus salivarius: Protein-serine/threonine kinases (EC 2.7.11).
  - HPr(Ser-P) + Phosphate => Diphosphate + Phosphocarrier protein HPr; rate law Michaelis-Menten; recombinant; pH 7.5, 37 °C; Km(HPr(Ser-P)) 5e-06 M, concentration(Mg2+) 0.002 M, concentration(HPr(Ser-P)) 4e-06 to 3e-05 M, concentration(Phosphate) 0.01 M